PPP1R14A
Type: protein
Organism: Homo sapiens
Identifier: Q96A00
Protein name: Protein phosphatase 1 regulatory subunit 14A

Curated causal relations that act on it:
1. ILK (Scaffold protein ILK) up-regulates the activity of PPP1R14A by phosphorylation at Thr38 (QKRHARVtVKYDRRE).
  Evidence (PMID 12144526; Homo sapiens): Phosphopeptide mapping, phospho amino acid analysis and immunoblotting using phospho-specific antibodies indicated that ilk predominantly phosphorylated the site critical for potent inhibition, i.e. Thr(38) of cpi-17
2. PRKCA (Protein kinase C alpha type) up-regulates the activity of PPP1R14A by phosphorylation at Thr38 (QKRHARVtVKYDRRE).
  Evidence (PMID 32471307; Homo sapiens): A major kinase for GPCR‐induced CPI‐17 phosphorylation is PKC which is activated by the PLCbeta‐produced signaling messenger diacylglycerol (DAG). It phosphorylates CPI‐17 at Thr38 residue that directly docks at the active site of MLCP, thereby inhibiting its activity and promoting an increase of phosphorylation of myosin and of other MLCP.
  Evidence (PMID 32471307; Homo sapiens): A major kinase for GPCR‐induced CPI‐17 phosphorylation is PKC which is activated by the PLCbeta‐produced signaling messenger diacylglycerol (DAG). It phosphorylates CPI‐17 at Thr38 residue that directly docks at the active site of MLCP, thereby inhibiting its activity and promoting an increase of phosphorylation of myosin and of other MLCP.  CPI-17 can be also directly phosphorylated at Thr38 residue by MYPT1-associated kinase [222], by PAK, which is downstream of Rac and/or Cdc42 cascade [223], by Rho-associated coiled-coil kinase (ROCK) [224] and by PKN [225].
3. PRKCE (Protein kinase C epsilon type) up-regulates the activity of PPP1R14A by phosphorylation at Thr38 (QKRHARVtVKYDRRE).
  Evidence (PMID 32471307; Homo sapiens): A major kinase for GPCR‐induced CPI‐17 phosphorylation is PKC which is activated by the PLCbeta‐produced signaling messenger diacylglycerol (DAG). It phosphorylates CPI‐17 at Thr38 residue that directly docks at the active site of MLCP, thereby inhibiting its activity and promoting an increase of phosphorylation of myosin and of other MLCP.
4. PRKCZ (Protein kinase C zeta type) up-regulates the activity of PPP1R14A by phosphorylation at Thr38 (QKRHARVtVKYDRRE).
  Evidence (PMID 32471307; Homo sapiens): A major kinase for GPCR‐induced CPI‐17 phosphorylation is PKC which is activated by the PLCbeta‐produced signaling messenger diacylglycerol (DAG). It phosphorylates CPI‐17 at Thr38 residue that directly docks at the active site of MLCP, thereby inhibiting its activity and promoting an increase of phosphorylation of myosin and of other MLCP.
5. PRKD1 (Serine/threonine-protein kinase D1) up-regulates the activity of PPP1R14A by phosphorylation at Thr38 (QKRHARVtVKYDRRE).
  Evidence (PMID 32471307; Homo sapiens): A major kinase for GPCR‐induced CPI‐17 phosphorylation is PKC which is activated by the PLCbeta‐produced signaling messenger diacylglycerol (DAG). It phosphorylates CPI‐17 at Thr38 residue that directly docks at the active site of MLCP, thereby inhibiting its activity and promoting an increase of phosphorylation of myosin and of other MLCP.  CPI-17 can be also directly phosphorylated at Thr38 residue by MYPT1-associated kinase [222], by PAK, which is downstream of Rac and/or Cdc42 cascade [223], by Rho-associated coiled-coil kinase (ROCK) [224] and by PKN [225].
  Evidence (PMID 32471307; Homo sapiens): A major kinase for GPCR‐induced CPI‐17 phosphorylation is PKC which is activated by the PLCbeta‐produced signaling messenger diacylglycerol (DAG). It phosphorylates CPI‐17 at Thr38 residue that directly docks at the active site of MLCP, thereby inhibiting its activity and promoting an increase of phosphorylation of myosin and of other MLCP.
6. ROCK2 (Rho-associated protein kinase 2) up-regulates the activity of PPP1R14A by phosphorylation at Thr38 (QKRHARVtVKYDRRE).
  Evidence (PMID 32471307; Homo sapiens): A major kinase for GPCR‐induced CPI‐17 phosphorylation is PKC which is activated by the PLCbeta‐produced signaling messenger diacylglycerol (DAG). It phosphorylates CPI‐17 at Thr38 residue that directly docks at the active site of MLCP, thereby inhibiting its activity and promoting an increase of phosphorylation of myosin and of other MLCP.  CPI-17 can be also directly phosphorylated at Thr38 residue by MYPT1-associated kinase [222], by PAK, which is downstream of Rac and/or Cdc42 cascade [223], by Rho-associated coiled-coil kinase (ROCK) [224] and by PKN [225].
7. TP53BP2 (Apoptosis-stimulating of p53 protein 2) down-regulates PPP1R14A by binding.
  Evidence (PMID 8549741; Homo sapiens): The phosphorylase phosphatase activity of pp1 was inhibited by p53bp2 at nanomolar concentrations.